Adora2a (MGI:MGI:99402)
Organism: Mus musculus
Type: Gene Ontology causal activity model

Annotated activities:
- Adora2a has G protein-coupled adenosine receptor activity; part of G protein-coupled adenosine receptor signaling pathway [PMID 8157966]
- Adora2a has G protein-coupled adenosine receptor activity; occurs in immature alpha-beta T cell [PMID 10845921]
- Adora2a has G protein-coupled adenosine receptor activity; occurs in corpus striatum [PMID 12223546]
- Adora2a has G protein-coupled adenosine receptor activity [PMID 8738226]
- Adora2a acts causally upstream of or within adenylate cyclase-activating G protein-coupled receptor signaling pathway (occurs in immature alpha-beta T cell) [PMID 10845921]
- Adora2a acts causally upstream of or within positive regulation of apoptotic signaling pathway [PMID 10845921]
- Adora2a acts causally upstream of or within response to amphetamine [PMID 11172060]
- Adora2a acts causally upstream of or within adenylate cyclase-activating G protein-coupled receptor signaling pathway [PMID 8738226]
- Adora2a acts causally upstream of or within synaptic transmission, dopaminergic [PMID 12538862]
- Adora2a acts causally upstream of or within G protein-coupled adenosine receptor signaling pathway (occurs in immature alpha-beta T cell) [PMID 10845921]
- Adora2a acts causally upstream of or within adenylate cyclase-activating G protein-coupled receptor signaling pathway (occurs in corpus striatum) [PMID 12223546]
- Adora2a acts causally upstream of or within G protein-coupled receptor signaling pathway [PMID 11404425]
- Adora2a acts causally upstream of or within negative regulation of inflammatory response [PMID 17601796]
- Adora2a acts causally upstream of or within G protein-coupled adenosine receptor signaling pathway [PMID 12223546]
- Adora2a acts causally upstream of or within locomotory behavior [PMID 16280580]
- Adora2a acts causally upstream of or within negative regulation of alpha-beta T cell activation [PMID 10069416]
- Adora2a acts causally upstream of or within G protein-coupled adenosine receptor signaling pathway (occurs in corpus striatum) [PMID 12223546]
- Adora2a acts causally upstream of or within positive regulation of synaptic transmission, GABAergic [PMID 10934242]
- Adora2a acts causally upstream of or within inhibitory postsynaptic potential (occurs in GABAergic neuron; occurs in corpus striatum) [PMID 10704492]
- Adora2a acts causally upstream of or within adenylate cyclase-activating G protein-coupled receptor signaling pathway (occurs in T cell) [PMID 9269779]
- Adora2a acts causally upstream of or within eating behavior [PMID 12538862]
Other statements:
- Adora2a (located in membrane (part of corpus striatum)) [PMID 10908627]
- Adora2a (located in membrane) [PMID 8738226]
- Adora2a (located in plasma membrane (part of mast cell)) [PMID 12817016]